Reaction: urea (MNXM117) [side 1] = urea (MNXM117) [side 2]
Mass and charge balanced. Transport between compartments.
Compounds:
- urea (MNXM117; chebi:16199), CH4N2O, charge 0, SMILES [H]N([H])C(=O)N([H])[H]

The same reaction in each source database:
- BiGG: Urea CH4N2O [model boundary] = Urea CH4N2O [extracellular]
- BiGG: Urea CH4N2O [cytosol] = Urea CH4N2O [extracellular]
- BiGG: Urea CH4N2O [periplasm] = Urea CH4N2O [extracellular]
- BiGG: Urea CH4N2O [mitochondrion] = Urea CH4N2O [cytosol]
- BiGG: Urea CH4N2O [cytosol] = Urea CH4N2O [periplasm]
- MetaCyc: urea [inside] <=> urea [outside]
- Rhea: urea(in) = urea(out)
- SABIO-RK: Urea [inside] <=> Urea [outside]
- ModelSEED: Urea [outside] = Urea [inside]
- ModelSEED: Urea [inside] = Urea [outside]
- VMH: Urea [extracellular] => Urea [cytosol]
- VMH: Urea [extracellular] => Urea [periplasm]
- VMH: Urea [cytosol] => Urea [mitochondrion]
- VMH: Urea [periplasm] => Urea [cytosol]

Names: Urea exchange; Urea transport via facilitate diffusion; Urea transport via diffusion (extracellular to periplasm); Urea transport via diffusion; Urea transport via facilitate diffusion (periplasm); TRANS-RXN4LZ-7041.ce; EX_urea_e; TRANS-RXN0-460.cp; Ureatransportviafacilitatediffusion; transport of urea (passive); UREAtex

Source identifiers: BiGG EX_urea_e, BiGG UREAt, BiGG UREAtex, BiGG UREAtm, BiGG UREAtpp, MetaCyc TRANS-RXN0-460, Rhea 32799, SABIO-RK 14354, ModelSEED rxn05667, ModelSEED rxn09368, ModelSEED rxn09369, VMH UREAt, VMH UREAtex, VMH UREAtm, VMH UREAtpp
MetaNetX MNXR146728
